Relations of Homo sapiens DUSP11 in Comparative Toxicogenomics Database, through Pathway Commons
This database curates links between chemicals and genes. Its gene-to-gene pairs are inferred by rule, often only because both genes are linked to the same chemical, so the cited papers may not show a direct effect.

DUSP11 has its state changed by CXCL8 [PMID 25435355, 28238931]; HSPA1A [PMID 25435355, 31730894].
DUSP11 is affected by 2-methylcholine [PMID 21179406]; 9-cis-retinoic acid [PMID 15982314]; Glyphosate [PMID 17984146]; Gold [PMID 25523186]; Lactic Acid [PMID 30851411]; N(alpha)-methyl-L-tryptophan [PMID 31054353]; Tanshinone I [PMID 15849732]; aflatoxin B1 [PMID 20106945, 22100608, 27153756]; all-trans-4-oxoretinoic acid [PMID 15982314]; all-trans-retinoic acid [PMID 15982314]; atrazine [PMID 22378314]; azoxystrobin [PMID 33512557]; benzo[a]pyrene [PMID 25435355, 32234424]; caffeine [PMID 35688186]; cisplatin [PMID 19561079, 27392435]; cobalt dichloride [PMID 19320972]; dicrotophos [PMID 28302478]; doxorubicin [PMID 29803840]; ethyl methanesulfonate [PMID 23649840]; formaldehyde [PMID 23649840]; isotretinoin [PMID 15982314]; methyl methanesulfonate [PMID 23649840, 26011545]; ozone [PMID 35430440]; picoxystrobin [PMID 33512557]; ribonucleotide.
DUSP11 is affected by rotenone [PMID 33512557]; sodium arsenite [PMID 29319823]; valproic acid [PMID 25979313].